Coenzyme A biosynthesis in Leptospira borgpetersenii serovar Hardjo-bovis (strain JB197)

Class: Cofactor biosynthesis

Sub-pathway: CoA from (R)-pantothenate
Step 1 of 5: Type III pantothenate kinase, gene coaX (LBJ_0491), UniProt Q04V79, EC 2.7.1.33
  (R)-pantothenate + ATP = (R)-4'-phosphopantothenate + ADP + H(+) [RHEA:16373]
  Cofactors: NH4(+), K(+)
  Location: Cytoplasm
  Function: Catalyzes the phosphorylation of pantothenate (Pan), the first step in CoA biosynthesis.
  Evidence for the pathway: by sequence model
Step 4 of 5: Phosphopantetheine adenylyltransferase, gene coaD (LBJ_2884), UniProt Q04P85, EC 2.7.7.3
  (R)-4'-phosphopantetheine + ATP + H(+) = 3'-dephospho-CoA + diphosphate [RHEA:19801]
  Cofactors: Mg(2+)
  Location: Cytoplasm
  Evidence for the pathway: by sequence model
